MNXR184561: 1,8-cineole 2-exo-monooxygenase

Reaction: 2-exo-hydroxy-1,8-cineole (MNXM1108171) + Flavin (MNXM729101) + H2O (WATER) = Reduced flavin (MNXM728242) + 1,8-cineole (MNXM734504) + O2 (MNXM735438)
Not balanced or not checked.
EC numbers: 1.14.14.56 (1,8-cineole 2-exo-monooxygenase)

The same reaction in each source database:
- ModelSEED rxn42354: O2 + 1,8-Cineol + Reduced flavin = H2O + H+ + Flavin + 2-exo-hydroxy-1,8-cineole
